THUMPD2-TRM112 methyltransferase complex
Type: complex
Organism: Homo sapiens
Identifier: SIGNOR-C659
Members: TRMT112, THUMPD2

Curated causal relations that act on it:
1. THUMPD2 (U6 snRNA (guanine-N(2))-methyltransferase THUMPD2) is a component of THUMPD2-TRM112 methyltransferase complex (complex).
  Evidence (PMID 34948388; Homo sapiens): Methylation is an essential epigenetic modification mainly catalysed by S-Adenosyl methionine-dependent methyltransferases (MTases). Several MTases require a cofactor for their metabolic stability and enzymatic activity. TRMT112 is a small evolutionary conserved protein that acts as a co-factor and activator for different MTases involved in rRNA, tRNA and protein methylation. Using a SILAC screen, we pulled down seven methyltransferases-N6AMT1, WBSCR22, METTL5, ALKBH8, THUMPD2, THUMPD3 and TRMT11-as interaction partners of TRMT112. We showed that TRMT112 stabilises all seven MTases in cells.
2. TRMT112 (Multifunctional methyltransferase subunit TRM112-like protein) is a component of THUMPD2-TRM112 methyltransferase complex (complex).
  Evidence (PMID 34948388; Homo sapiens): Methylation is an essential epigenetic modification mainly catalysed by S-Adenosyl methionine-dependent methyltransferases (MTases). Several MTases require a cofactor for their metabolic stability and enzymatic activity. TRMT112 is a small evolutionary conserved protein that acts as a co-factor and activator for different MTases involved in rRNA, tRNA and protein methylation. Using a SILAC screen, we pulled down seven methyltransferases-N6AMT1, WBSCR22, METTL5, ALKBH8, THUMPD2, THUMPD3 and TRMT11-as interaction partners of TRMT112. We showed that TRMT112 stabilises all seven MTases in cells.